Organism: Arabidopsis thaliana
Source: AGRIS AtRegNet

Targets (5):
- 4CL1 (AT1G51680), 4-coumarate:CoA ligase 1: direct, Taylor-Teeples et al. 2014, PMID 25533953
- C4H (AT2G30490), cinnamate-4-hydroxylase: direct, Taylor-Teeples et al. 2014, PMID 25533953
- IRX1 (AT4G18780), cellulose synthase family protein: direct, Taylor-Teeples et al. 2014, PMID 25533953
- CCoAOMT1 (AT4G34050), S-adenosyl-L-methionine-dependent methyltransferases superfamily protein: direct, Taylor-Teeples et al. 2014, PMID 25533953
- HCT (AT5G48930), hydroxycinnamoyl-CoA shikimate/quinate hydroxycinnamoyl transferase: direct, Taylor-Teeples et al. 2014, PMID 25533953

Regulon: MYB85 regulon
Regulator gene: AT4G22680, myb domain protein 85
